Organism: Burkholderia
Source: RegPrecise 3
Regulator type: Transcription factor
Regulation mode: activator (repressor)
Genomes: Burkholderia xenovorans LB400 (3 genes); Burkholderia vietnamiensis G4 (5 genes); Burkholderia pseudomallei K96243 (1 genes); Burkholderia cepacia AMMD (1 genes); Burkholderia phymatum STM815 (2 genes); Burkholderia sp. 383 (1 genes)
Most common sites: ACCTTCCCACCATGGCAAGCT, ACCTTGCCATCATGGGAAGGT, ACCTTCCCATGATGGCAAGGT, ACCTTACCGCCGTGGGAAGGT, ACCTTCCCATAGTGGGAAGGT, ACCTTCCCAACGTGGGAAGGT

Regulated gene orthologs, most conserved first:
- copZ (Copper chaperone): 6 of 6 genomes (Bxe_A3162, Bcep1808_7262, BPSL0301, Bamb_3036, Bphy_1968, Bcep18194_A6338)
- cueR (Copper-responsive transcriptional regulator, MerR family): 2 of 6 genomes (Bxe_A3161, Bphy_1967)
- cueR2 (Copper-responsive transcriptional regulator, MerR family): 1 of 6 genomes (Bcep1808_3973)
- copA2 (Copper-translocating P-type ATPase (EC 3.6.3.4)): 1 of 6 genomes (Bcep1808_3972)

Regulog: CueR - Burkholderia
Biological process: Copper resistance
Effector: Copper ion, (Cu+)
Regulator family: MerR
